Pathway figure: PRDM proteins contribution in the mechanisms related to invasiveness and metastasis
Paper: Multifaceted Role of PRDM Proteins in Human Cancer. Amelia Casamassimi, et al. Int J Mol Sci. 2020 Apr;21(7):2648. PMC7177584, F1
Possible Homo sapiens genes, matched automatically to the figure's text: ERBB2, RELB, PRDM1, BMP5, CDH1, PAK1, PRDM2, PRDM14, PRDM4, PRDM13, ITGB2, TIMP1, TIMP2, MMP1, MMP2, FYN, ARHGAP30

Caption: PRDM proteins contribution in the mechanisms related to invasiveness and metastasis. This scheme illustrates the proposed molecular mechanisms involving some PRDMs during invasion and metastasis. (A) Higher PRDM1 expression is detected in estrogen receptor alpha (ERα)-negative breast cancer cells and primary breast tumors. Mechanistically, Bcl-2, induced by RelB, interacts with and activates Ras in the mitochondrial membrane. In turn, Ras induces the expression of PRDM1/BLIMP1, which downregulates ERα gene expression by direct binding to its promoter, thus promoting a reduction in the levels of E-cadherin and γ-catenin and a corresponding increase in the migratory phenotype of breast cancer cells. The lymphocyte lineage-restricted transcription factor Aiolos negatively regulates PRDM1 and p66Shc transcription; in addition, loss of PRDM1 expression reduces the expression of p66Shc. Thus, the absence of PRDM1 protein promotes cancer cell invasion and at the same time confers anoikis resistance to the cancer cell. (B) TGF-β1 promotes PRDM1/BLIMP1 gene transcription via c-Raf and AP-1 pathway. Blimp1, in turn, by reducing the expression of BMP-5, induces the expression of SNAI1, the epithelial–mesenchymal transition (EMT) master regulator. (C) The miR-23b downmodulation and the ErbB2/p130Cas/MAPK axis activation increases the expression of the transcriptional repressor PRDM1/Blimp1, thus mediating cell invasion. (D) PRDM3 synergizes with FOS in expression regulation of gene products controlling cell invasion. PRDM4 mediates cell invasion by interacting with YAP at ITGB2 gene promoter. PRDM13 upregulates DLC1 and ARHGAP30 proteins thus inhibiting cell invasion. (E) PRDM2 controls the expression of several genes involved in EMT, with vimentin being the most significantly regulated gene. PRDM16 inhibits EMT by repressing the transcription of MUC4. (F) The miR-424→cdc42→prdm14 axis controls cell invasion. In particular, miR-424 knockdown induces expression of Cdc42 that in turn positively regulates PRDM14 through the activation of Pak1 and Stat5. PRDM14 promotes cell migration by regulating the expression level of matrix metalloproteinase (MMP)/tissue inhibitor of metalloproteinases (TIMP). Knockdown of PRDM14 reduced cancer stem cell phenotypes via miR-125a-3p and Fyn expression regulation in pancreatic cancer (see text for additional details).
